Target: TUFT1
Organism: Homo sapiens
Identifier: Q9NNX1
Protein name: Tuftelin

Regulation collected from pathway and interaction resources:
AR (Androgen receptor) regulates transcription of TUFT1 [HTRIdb; PMID 20610535]
E2F4 (Transcription factor E2F4) regulates transcription of TUFT1 [HTRIdb; PMID 17531812]
Binding partners, no direction known: TRIM27 [HINT, IntAct; PMID 36380570, 21516116, 25416956]; ZYX [HINT, IntAct; PMID 33961781, 29892012, 31515488]

Intercellular roles and location: ecm, intracellular, secreted